MNXR111805: acetyl-CoA:acetylhydrazine N-acetyltransferase

Reaction: acetyl-CoA (MNXM1104266) + acetohydrazide (MNXM6153) = N,N'-Diacetylhydrazine (MNXM12325) + CoA (MNXM727276)
Mass and charge balanced.
Compounds:
- acetyl-CoA (MNXM1104266; chebi:57288), C23H34N7O17P3S, charge -4, SMILES CC(=O)SCCNC(=O)CCNC(=O)[C@H](O)C(C)(C)COP(=O)([O-])OP(=O)([O-])OC[C@H]1O[C@@H](N2C=NC3=C2N=CN=C3N)[C@H](O)[C@@H]1OP(=O)([O-])[O-]
- acetohydrazide (MNXM6153; chebi:2422), C2H6N2O, charge 0, SMILES CC(=O)NN
- N,N'-Diacetylhydrazine (MNXM12325; chebi:80616), C4H8N2O2, charge 0, SMILES CC(=O)NNC(C)=O
- CoA (MNXM727276; chebi:57287), C21H32N7O16P3S, charge -4, SMILES CC(C)(COP(=O)([O-])OP(=O)([O-])OC[C@H]1O[C@@H](N2C=NC3=C2N=CN=C3N)[C@H](O)[C@@H]1OP(=O)([O-])[O-])[C@@H](O)C(=O)NCCC(=O)NCCS
EC numbers: 2.3.1.5 (arylamine N-acetyltransferase)

The same reaction in each source database:
- KEGG R08250 (acetyl-CoA:acetylhydrazine N-acetyltransferase): Acetyl-CoA + Acetylhydrazine <=> CoA + N,N'-Diacetylhydrazine
- ModelSEED rxn11778 (acetyl-CoA:acetylhydrazine N-acetyltransferase; R08250): Acetyl-CoA + Acetylhydrazine = CoA + Diacetylhydrazine
